Data on one enzyme class from the literature (BRENDA) (part 13 of 14)

Cloning:
- cDNA data; Sus scrofa, Oryctolagus cuniculus [Gasser 1990, Lawton 1990]
- cDNA from liver, DNA and amino acid sequence determination and analysis, genomic structure and sequence comparison, expression analysis; Oncorhynchus mykiss [Rodriguez-Fuentes 2008]
- DNA and amino acid sequence determination and analysis of multiple samples of gene FMO3, expression of clones in Spodoptera frugiperda Sf9 insect cell microsomes via baculovirus transfection system, the FMO multigene family consists of a five-gene cluster at 1q24.3, comprising FMO1-4 and FMO6p, and a second cluster of five genes at 1q24.2, comprising FMO7p-11p, and a single gene, FMO5, at 1q21.1, encoding a total of five active proteins in humans; Homo sapiens [Koukouritaki 2007]
- DNA sequence determination and analysis, and genotyping; Homo sapiens [Krueger 2009]
- expressed in Escherichia coli; Callithrix jacchus [Uehara 2015]
- expressed in Escherichia coli BL21(DE3) cells; Pseudomonas fluorescens [Wicht 2016]
- expressed in Escherichia coli JM109 cells; Homo sapiens [Catucci 2017]
- expressed in Escherichia coli Top10 cells; Corynebacterium glutamicum [Ameria 2015]
- expressed in Sf9 insect cell microsomes; Homo sapiens [Siddens 2014]
- expressed in Sf9 insect cells; Homo sapiens, Mus musculus [Henderson 2008]
- expressed in Trichoplusia ni cells using a baculovirus expression vector system; Homo sapiens [Lang 1998]
- expression analysis of FMO3 in liver and after treatment with conjugated linoleic acid isomers; Mus musculus [Rasooly 2007]
- expression as maltose-binding fusion proteins in Escherichia coli; Homo sapiens, Mus musculus [Motika 2012]
- expression in Escherichia coli; Methylophaga sp., Methylophaga aminisulfidivorans [Han 2013, Cho 2011]
- expression in yeast cells; Rattus norvegicus [Chiba 1995]
- expression of FMO1, FMO2.1, and FMO3 in Spodoptera frugiperda Sf9 cell microsomes; Homo sapiens [Francois 2009]
- expression of FMO3 and FMO5 as N-terminal maltose-binding protein fusion proteins, MBP-FMOs, in Escherichia coli strain DH5alpha; Homo sapiens [Reddy 2010]
- expression of His-tagged enzyme in Escherichia coli strain BL21(DE3); Schizosaccharomyces pombe [Eswaramoorthy 2006]
- expression of His-tagged EtaA in Escherichia coli strain DH5alpha; Mycobacterium tuberculosis [Qian 2006]
- expression of isozyme FMO genetic variants in Spodoptera frugiperda Sf9 insect cell microsomes via baculovirus transfection system; Homo sapiens [Krueger 2006b]
- expression of isozymes FMO1-FMO5, optimized for heterologous expression, in Escherichia coli, isozymes FMO1-FMO4 are active with peptide-bound methionine, while FMO5 is inactive; Homo sapiens [Elfarra 2005]
- expression of maltose-binding protein fusion enzymes FMO1, FMO3, and FMO5 in Escherichia coli; Mus musculus [Zhang 2007]
- expression of N-terminally His6-tagged truncation mutant in Escherichia coli as soluble enzyme, and expression of the mutant in Spodoptera frugiperda Sf9 insect cells; Oryctolagus cuniculus [Krueger 2006a]
- expression of wild-type and mutant FMO3 in Escherichia coli strain JM109; Homo sapiens [Shimizu 2007a]
- expression of wild-type and mutant isozymes FMO1 and FMO3 as N-terminally maltose-binding-protein fusion and C-terminally His6-tagged proteins in Escherichia coli strain JM109; Homo sapiens [Borbas 2006a]
- expression of wild-type enzyme and mutants M66I and R492W in Spodoptera frugiperda Sf9 cell membranes; Homo sapiens [Yeung 2007]
- five genes encoding isozymes FMO1-FMO5 and 1 pseudogene organized in a gene cluster; Homo sapiens [Mitchell 2008]
- FMO isozyme expression patterns, expression analysis; Mus musculus, Homo sapiens, Rattus norvegicus [Novick 2009]
- FMO, DNA and amino acid sequence determination and analysis, sequence comparison, expression in Escherichia coli strain BL21 (DE3); Eutrema halophilum [Gao 2009]
- FMO1, DNA and amino acid sequence determination and analysis, phylogenetic analysis; Homo sapiens [Phillips 2007a]
- FMO2, DNA and amino acid sequence determination and analysis, sequence comparisons and phylogenetic analysis; Homo sapiens [Phillips 2007a]
- FMO3 cDNA from liver, DNA and amino acid sequence determination and analysis, expression in Spodoptera frugiperda Sf9 insect cells; Canis lupus familiaris [Lickteig 2009]
- FMO3 cDNA from liver, expression in Spodoptera frugiperda Sf9 insect cells; Homo sapiens [Lickteig 2009]
- FMO3, DNA and amino acid sequence determination and analysis, genotyping; Homo sapiens [Shimizu 2007b]
- FMO3, DNA and amino acid sequence determination and analysis, the gene maps to the long arm of chromosome 1, phylogenetic analysis; Homo sapiens [Phillips 2007a]
- FMO3, genotyping in relation to gender, age, race/ethnic, and FMO3 expression in response to administration of the anti-schizophrenia drug olanzapine; Homo sapiens [Cashman 2008]
- FMO4, DNA and amino acid sequence determination and analysis, phylogenetic analysis, the gene maps to the long arm of chromosome 1, genotyping and alternative splicing variants, overview; Homo sapiens [Phillips 2007a]
- FMO5, the gene encoding the enzyme is located at 1q21.1, not in the FMO gene cluster at 1q24.3, DNA and amino acid sequence determination and analysis, phylogenetic analysis; Homo sapiens [Phillips 2007a]
- functional expression of isozymes FMO1-FMO3, in Escherichia coli; Oryctolagus cuniculus [Elfarra 2005]
- gene FMO1, DNA and amino acid sequence determination and analysis, the gene contains five long interspersed nuclear element-1-like elements, i.e. LINE elements, expression analysis, silencing of FMO1 in adult human liver is due apparently to the presence upstream of the proximal P0 of LINE-1 elements rather than the absence of retrotransposons, expression in Hep-G2 cells; Homo sapiens [Shephard 2007]
- gene FMO1, DNA and amino acid sequence determination and analysis, the gene contains polyA region, an 80 bp direct repeat, an long terminal, LTR, repeat, a short-interspersed nuclear element, i.e. SINE element, and a poly T tract, expression analysis, expression in Hep-G2 cells; Mus musculus [Shephard 2007]
- gene FMO1, genes FMO1 to FMO4 are clustered on chromosome 1 at q24.3, along with a pseudogene FMO6P; Homo sapiens [Phillips 2008]
- gene FMO2, genes FMO1 to FMO4 are clustered on chromosome 1 at q24.3, along with a pseudogene FMO6P; Homo sapiens [Phillips 2008]
- gene fMO3, DNA and amino acid sequence determination and analysis of wild-type and natural mutant enzymes, overview; Homo sapiens [Allerston 2007]
- gene FMO3, DNA and amino acid sequence determination and analysis, transient expression in Hep-G2 cells; Homo sapiens [Klick 2008]
- gene FMO3, genes FMO1 to FMO4 are clustered on chromosome 1 at q24.3, along with a pseudogene FMO6P; Homo sapiens [Phillips 2008]
- gene FMO3, recombinant expression of C-terminally His-tagged wild-type and mutant enzymes in Escherichia coli; Homo sapiens [Catucci 2019]
- gene FMO3, recombinant expression of His-tagged wild-type and mutant enzymes in Escherichia coli strain JM109; Homo sapiens [Kim 2020]
- gene Fmo5, FMO5 is located at 1q21.1 on chromosome 5, quantitative enzyme expression analysis; Mus musculus [Chen 2019]
- gene tetX, expression in Escherichia coli confers antibiotic resistance; Bacteroides fragilis [Moore 2005]
- genes fmo1, fmo2, fmo3, quantitative expression analysis in different tissues, expression in Spodoptera frugiperda Sf9 cells using the baculovirus transfection system; Mus musculus [Siddens 2008]
- genes FMO1-FMO6, FMO6 is a pseudogene, the genes are organized in two clusters chromosome 1, one of which resides on the long arm of chromosome 1 at q23 25, the second cluster is composed of 3 genes, that are not pseudogenes; Mus musculus [Krueger 2005]
- genes FMO1-FMO6, FMO6 is a pseudogene, the genes are organized in two clusters chromosome 1, one of which resides on the long arm of chromosome 1 at q23 25, the second cluster is composed of 5 pseudogenes; Homo sapiens [Krueger 2005]
- independent expression of isozymes FMO1 and FMO3 in Spodoptera frugiperda Sf9 insect cell microsomes via baculovirus transfection system; Homo sapiens [Vyas 2006]
- missense mutations causing fish-odour syndrome; Homo sapiens [Dolphin 2000]
- overexpression of PTDH-mFMO fusion protein in Escherichia coli; Methylophaga sp. [Rioz-Martinez 2011]
- overexpression of the FMO1 cDNA under control of the 35S CaMV promoter in independent transgenic Col-0 lines; Arabidopsis thaliana [Koch 2006]
- quantitative Fmo isozyme expression analysis in female C3H/HeOuJ and C57BL/6 mice; Mus musculus [Zhang 2009]
- recombinant expression of enzyme PtFMO in Escherichia coli in presence of tryptophan leading to formation of indigo, coexpression of PtFMO with indoxyl beta-D-glucoside synthase (PtIGS), which catalyzes the glucosylation of indoxyl, brings about the formation of indican; Persicaria tinctoria [Inoue 2021]
- recombinant expression of His-tagged wild-type and mutant enzymes in Escherichia coli strain JM109; Homo sapiens [Catucci 2018]
- recombinant expression of His-tagged wild-type and mutant full-length and truncated enzyme variants in Escherichia coli strain JM109; Homo sapiens [Bortolussi 2021]
- using a baculovuirus expression system in Sf-9 insect cells, dFMO1 is expressed to protein levels of 0.4 nM/mg; Homo sapiens, Canis lupus familiaris [Stevens 2003]
- whole genome microarrays to examine the EDS1 regulatory node in disease resistance and correlation of FMO1 expression, overview; Arabidopsis thaliana [Bartsch 2006]

Purification:
- 2 forms: FMO-I and FMO-II; Cavia porcellus [Yamada 1990]
- amino acid composition; Sus scrofa [Wu 1994]
- ammonium sulfate precipitation, dialysis; Rattus norvegicus [Sumizu 1962]
- amylose column chromatography; Corynebacterium glutamicum [Ameria 2015]
- from liver microsomes; Sus scrofa [Krueger 2005]
- isozyme from lung microsomes; Oryctolagus cuniculus [Krueger 2005]
- N-terminal amino acid sequence; Macaca fascicularis [Sadeque 1993]
- native enzyme from liver microsomes; Sus scrofa [Mitchell 2008]
- native enzyme from lung microsomes; Oryctolagus cuniculus [Mitchell 2008]
- native FMO3 130fold from kidney microsomes; Rattus norvegicus [Novick 2008]
- Ni-NTA column chromatography; Pseudomonas fluorescens, Mycobacterium tuberculosis [Wicht 2016, Saraav 2017]
- nickel affinity column chromatography; Homo sapiens [Catucci 2017]
- one-step purification of the recombinant PTDH-mFMO from Escherichia coli by nickel affinity chromatography; Methylophaga sp. [Rioz-Martinez 2011]
- partial; Carcharhinus falciformis, Rattus norvegicus [Schlenk 1994, Kawaji 1995]
- preparation of liver microsomes; Mus musculus [Chen 2019]
- recombinant His-tagged enzyme in Escherichia coli strain BL21(DE3); Schizosaccharomyces pombe [Eswaramoorthy 2006]
- recombinant His-tagged EtaA from Escherichia coli strain DH5alpha by nickel affinity chromatography; Mycobacterium tuberculosis [Qian 2006]
- recombinant His-tagged wild-type and mutant enzymes from Escherichia coli strain JM109 by negative anionic exchange chromatography (the protein is not retained by the DEAE resin at pH 7.4) and nickel affinity chromatography, followed by ultrafiltration; Homo sapiens [Catucci 2018]
- recombinant His-tagged wild-type and mutant enzymes from Escherichia coli strain JM109 by nickel affinity chromatography and ultrafiltration; Homo sapiens [Kim 2020]
- recombinant His-tagged wild-type and mutant full-length and truncated enzyme variants from Escherichia coli strain JM109 by anion exchange and nickel affinity chromatography followed by ultrafiltration; Homo sapiens [Bortolussi 2021]
- recombinant maltose-binding protein fusion enzymes FMO1, FMO3, and FMO5 from Escherichia coli by amylose affinity chromatography; Mus musculus [Zhang 2007]
- recombinant MBP-fusion FMO3 and FMO5 from Escherichia coli strain DH5alpha to about 90% purity by amylose affinity chromatography, and for FMO3 also further by anion exchange chromatography; Homo sapiens [Reddy 2010]
- recombinant protein; Homo sapiens, Mus musculus [Motika 2012]
- recombinant wild-type and mutant FMO3 from Escherichia coli strain JM109 in a multistep process; Homo sapiens [Shimizu 2007a]
- Strep-tag affinity column chromatography; Rhodococcus jostii [Huang 2017]

Application:
- drug development (the enzyme is not affected by drugs in contrast to cytochrome P450 monooxygenases, EC 1.14.14.1, by incorporating FMO detoxication pathways into drug candidates, more drug-like materials may emerge); Homo sapiens [Cashman 2005]

Enzyme: EC 1.14.13.8: flavin-containing monooxygenase.
Names used:
- the enzyme belongs to the FMO multigene family; Homo sapiens [Koukouritaki 2007]
- the enzyme belongs to the human FMO functional gene family; Homo sapiens [Krueger 2005]
- class 3 flavin-containing mono-oxygenase; Arabidopsis thaliana [Koch 2006]
- class 3 FMO; Arabidopsis thaliana [Koch 2006]
- dechlorinating flavin-dependent monooxygenase; Ralstonia pickettii [Pimviriyakul 2017]
- dimethylaniline monooxygenase [N-oxide-forming] 1 (UniProt); Homo sapiens [Cheropkina 2021]
- dimethylsulfone monooxygenase; Pseudomonas fluorescens [Wicht 2016]
- EtaA; Mycobacterium tuberculosis [Qian 2006]
- FAD-containing monooxygenase 3; Mus musculus, Homo sapiens [Liao 2016]
- flavin containing monooxygenase 3; Homo sapiens [Klick 2008]
- flavin mono-oxygenase; Mus musculus, Homo sapiens, Rattus norvegicus, Sus scrofa, Oryctolagus cuniculus [Mitchell 2008]
- flavin monooxygenase; Mus musculus, Ovis aries [Rasooly 2007, Demirdoegen 2005]
- flavin-containing mono-oxygenase; Arabidopsis thaliana [Koch 2006]
- flavin-containing monooxygenase; Homo sapiens, Mus musculus, Rattus norvegicus, Persicaria tinctoria, Sus scrofa, Methylophaga sp. [Henderson 2008, Lang 1998, Fedejko-Kap 2011, Inoue 2021, Hu 2018, Taniguchi-Takizawa 2021, Loncar 2019, Kim 2020, Matsumoto 2021]
- flavin-containing monooxygenase 1; Homo sapiens, Canis lupus familiaris, Mus musculus [Stevens 2003, Furnes 2004, Shephard 2007, Driscoll 2010, Cheropkina 2021, Veeravalli 2020]
- flavin-containing monooxygenase 3; Homo sapiens [Lee 2003, Furnes 2004, Allerston 2007, Cashman 2008, Reddy 2010, Catucci 2017, Fennema 2016, Bortolussi 2021, Catucci 2018, Shimizu 2021, Taniguchi-Takizawa 2021, Catucci 2019, Kim 2020]
- flavin-containing monooxygenase 5; Homo sapiens, Mus musculus [Motika 2012, Scott 2017, Chen 2019, Matsumoto 2021]
- flavin-containing monooxygenase-3; Mus musculus, Homo sapiens [Celius 2010, El-Serafi 2017]
- flavin-containing-monooxygenase; Homo sapiens [Cashman 2005]
- flavin-dependent monooxygenase; Arabidopsis thaliana, Pseudomonas fluorescens [Mishina 2006, Wicht 2016]
- flavoprotein monooxygenase; Homo sapiens [Huijbers 2014]
- FMO; Oryctolagus cuniculus, Homo sapiens, Bacteroides fragilis, Rattus norvegicus, Mus musculus, Ovis aries, Mycobacterium tuberculosis, Sus scrofa, Arabidopsis thaliana, Schizosaccharomyces pombe, Methylophaga aminisulfidivorans, Saccharomyces cerevisiae, Oncorhynchus mykiss, Eutrema halophilum, Bos taurus, Methylophaga sp., Corynebacterium glutamicum [Krueger 2006a, Cashman 2005, Moore 2005, Elfarra 2005, Rasooly 2007, Demirdoegen 2005, Qian 2006, Parte 2005, Borbas 2006a, Shimizu 2007a, Krueger 2006b, Borbas 2006b, Vyas 2006, Koukouritaki 2007, Zhou 2006, Krueger 2005, Mishina 2006, Eswaramoorthy 2006, Siddens 2008, Phillips 2007a, Kousba 2007, Yanni 2008, Alfieri 2008, Phillips 2008, Mitchell 2008]

References:
[Gasser 1990] Gasser, R.; Tynes, R.E.; Lawton, M.P.; Korsmeyer, K.K.; Ziegler, D.M.; Philpot, R.M. The flavin-containing monooxygenase expressed in pig liver: primary sequence, distribution, and evidence for a single gene (1990), Biochemistry, 29, 119-124.
[Lawton 1990] Lawton, M.P.; Gasser, R.; Tynes, R.E.; Hodgson, E.; Philpot, R.M. The flavin-containing monooxygenase enzymes expressed in rabbit liver and lung are products of related but distinctly different genes (1990), J. Biol. Chem., 265, 5855-5861.
[Yamada 1990] Yamada, H.; Yuno, K.; Oguri, K.; Yoshimura, H. Multiplicity of liver microsomal flavin-containing monooxygenase in the guinea pig: its purification and characterization (1990), Arch. Biochem. Biophys., 280, 305-312.
[Schlenk 1994] Schlenk, D.; Li-Schlenk, R. Characterization of liver flavin-containing monooxygenase of the dogfish shark (Squalus acanthias) and partial purification of liver flavin-containing monooxygenase of the silky shark (Carcharhinus falciformis) (1994), Comp. Biochem. Physiol. B, 109, 655-664.
[Kawaji 1995] Kawaji, A.; Miki, T.; Takabatake, E. Partial purification and substrate specificity of flavin-containing monooxygenase from rat brain microsomes (1995), Biol. Pharm. Bull., 18, 1657-1659.
[Wu 1994] Wu, R.F.; Ichikawa, Y. Characteristic properties and kinetic analysis with neurotoxins of porcine FAD-containing monooxygenase (1994), Biochim. Biophys. Acta, 1208, 204-210.
[Sadeque 1993] Sadeque, A.J.M.; Thummel, K.E.; Rettie, A.E. Purification of macacque liver flavin-containing monooxygenase: A form of the enzyme related immunochemically to an isoenzyme expressed selectively in adult human liver (1993), Biochim. Biophys. Acta, 1162, 127-134.
[Dolphin 2000] Dolphin, C.T.; Janmohamed, A.; Smith, R.L.; Shephard, E.A.; Phillips, I.R. Compound heterozygosity for missense mutations in the flavin-containing monooxygenase 3 (FMO3) gene in patients with fish-odour syndrome (2000), Pharmacogenetics, 10, 799-807.
[Sumizu 1962] Sumizu, K. Oxidation of hypotaurine in rat liver (1962), Biochim. Biophys. Acta, 63, 210 - 212.
[Chiba 1995] Chiba, K.; Kobayashi, K.; Itoh, K.; Itoh, S.; Chiba, T.; Ishizaki, T.; Kamataki, T. N-oxygenation of 1-methyl-4-phenyl-1,2,3,6-tetrahydropyridine by the rat liver flavin-containing monooxygenase expressed in yeast cells (1995), Eur. J. Pharmacol., 293, 97-100.
[Lee 2003] Lee, J.K.; Kang, J.H.; Cha, Y.N.; Chung, W.G.; Park, C.S. Alteration of substrate specificity by common variants, E158K/E308G and V257M, in human hepatic drug-metabolizing enzyme, flavin-containing monooxygenase 3 (2003), Korean J. Physiol. Pharmacol., 7, 157-162.
[Stevens 2003] Stevens, J.C.; Melton, R.J.; Zaya, M.J.; Engel, L.C. Expression and characterization of functional dog flavin-containing monooxygenase 1 (2003), Mol. Pharmacol., 63, 271-275.
[Furnes 2004] Furnes, B.; Schlenk, D. Evaluation of xenobiotic N- and S-oxidation by variant flavin-containing monooxygenase 1 (FMO1) enzymes (2004), Toxicol. Sci., 78, 196-203.
[Krueger 2006a] Krueger, S.K.; Siddens, L.K.; Henderson, M.C.; VanDyke, J.E.; Karplus, P.A.; Pereira, C.B.; Williams, D.E. C-terminal truncation of rabbit flavin-containing monooxygenase isoform 2 enhances solubility (2006), Arch. Biochem. Biophys., 450, 149-156.
[Cashman 2005] Cashman, J.R. Some distinctions between flavin-containing and cytochrome P450 monooxygenases (2005), Biochem. Biophys. Res. Commun., 338, 599-604.
[Moore 2005] Moore, I.F.; Hughes, D.W.; Wright, G.D. Tigecycline is modified by the flavin-dependent monooxygenase TetX (2005), Biochemistry, 44, 11829-11835.
[Elfarra 2005] Elfarra, A.A.; Krause, R.J. Potential roles of flavin-containing monooxygenases in sulfoxidation reactions of L-methionine, N-acetyl-L-methionine and peptides containing L-methionine (2005), Biochim. Biophys. Acta, 1703, 183-189.
[Rasooly 2007] Rasooly, R.; Kelley, D.S.; Greg, J.; Mackey, B.E. Dietary trans 10, cis 12-conjugated linoleic acid reduces the expression of fatty acid oxidation and drug detoxification enzymes in mouse liver (2007), Br. J. Nutr., 97, 58-66.
[Demirdoegen 2005] Demirdoegen, B.C.; Adali, O. Characterization and modulation by drugs of sheep liver microsomal flavin monooxygenase activity (2005), Cell Biochem. Funct., 23, 245-251.
[Qian 2006] Qian, L.; Ortiz de Montellano, P.R. Oxidative activation of thiacetazone by the Mycobacterium tuberculosis flavin monooxygenase EtaA and human FMO1 and FMO3 (2006), Chem. Res. Toxicol., 19, 443-449.
[Parte 2005] Parte, P.; Kupfer, D. Oxidation of tamoxifen by human flavin-containing monooxygenase (FMO) 1 and FMO3 to tamoxifen-N-oxide and its novel reduction back to tamoxifen by human cytochromes P450 and hemoglobin (2005), Drug Metab. Dispos., 33, 1446-1452.
[Borbas 2006a] Borbas, T.; Zhang, J.; Cerny, M.A.; Liko, I.; Cashman, J.R. Investigation of structure and function of a catalytically efficient variant of the human flavin-containing monooxygenase form 3 (2006), Drug Metab. Dispos., 34, 1995-2002.
[Shimizu 2007a] Shimizu, M.; Yano, H.; Nagashima, S.; Murayama, N.; Zhang, J.; Cashman, J.R.; Yamazaki, H. Effect of genetic variants of the human flavin-containing monooxygenase 3 on N- and S-oxygenation activities (2007), Drug Metab. Dispos., 35, 328-330.
[Krueger 2006b] Krueger, S.K.; Vandyke, J.E.; Williams, D.E.; Hines, R.N. The role of flavin-containing monooxygenase (FMO) in the metabolism of tamoxifen and other tertiary amines (2006), Drug Metab. Rev., 38, 139-147.
[Borbas 2006b] Borbas, T.; Benko, B.; Dalmadi, B.; Szabo, I.; Tihanyi, K. Insulin in flavin-containing monooxygenase regulation. Flavin-containing monooxygenase and cytochrome P450 activities in experimental diabetes (2006), Eur. J. Pharm. Sci., 28, 51-58.
[Vyas 2006] Vyas, P.M.; Roychowdhury, S.; Koukouritaki, S.B.; Hines, R.N.; Krueger, S.K.; Williams, D.E.; Nauseef, W.M.; Svensson, C.K. Enzyme-mediated protein haptenation of dapsone and sulfamethoxazole in human keratinocytes: II. Expression and role of flavin-containing monooxygenases and peroxidases (2006), J. Pharmacol. Exp. Ther., 319, 497-505.
[Koukouritaki 2007] Koukouritaki, S.B.; Poch, M.T.; Henderson, M.C.; Siddens, L.K.; Krueger, S.K.; VanDyke, J.E.; Williams, D.E.; Pajewski, N.M.; Wang, T.; Hines, R.N. Identification and functional analysis of common human flavin-containing monooxygenase 3 genetic variants (2007), J. Pharmacol. Exp. Ther., 320, 266-273.
[Zhou 2006] Zhou, J.; Shephard, E.A. Mutation, polymorphism and perspectives for the future of human flavin-containing monooxygenase 3 (2006), Mutat. Res., 612, 165-171.
[Krueger 2005] Krueger, S.K.; Williams, D.E. Mammalian flavin-containing monooxygenases: structure/function, genetic polymorphisms and role in drug metabolism (2005), Pharmacol. Ther., 106, 357-387.
[Bartsch 2006] Bartsch, M.; Gobbato, E.; Bednarek, P.; Debey, S.; Schultze, J.L.; Bautor, J.; Parker, J.E. Salicylic acid-independent enhanced disease susceptibility1 signaling in Arabidopsis immunity and cell death is regulated by the monooxygenase FMO1 and the Nudix hydrolase NUDT7 (2006), Plant Cell, 18, 1038-1051.
[Koch 2006] Koch, M.; Vorwerk, S.; Masur, C.; Sharifi-Sirchi, G.; Olivieri, N.; Schlaich, N.L. A role for a flavin-containing mono-oxygenase in resistance against microbial pathogens in Arabidopsis (2006), Plant J., 47, 629-639.
[Mishina 2006] Mishina, T.E.; Zeier, J. The Arabidopsis flavin-dependent monooxygenase FMO1 is an essential component of biologically induced systemic acquired resistance (2006), Plant Physiol., 141, 1666-1675.
[Eswaramoorthy 2006] Eswaramoorthy, S.; Bonanno, J.B.; Burley, S.K.; Swaminathan, S. Mechanism of action of a flavin-containing monooxygenase (2006), Proc. Natl. Acad. Sci. USA, 103, 9832-9837.
[Yeung 2007] Yeung, C.K.; Adman, E.T.; Rettie, A.E. Functional characterization of genetic variants of human FMO3 associated with trimethylaminuria (2007), Arch. Biochem. Biophys., 464, 251-259.
[Shephard 2007] Shephard, E.A.; Chandan, P.; Stevanovic-Walker, M.; Edwards, M.; Phillips, I.R. Alternative promoters and repetitive DNA elements define the species-dependent tissue-specific expression of the FMO1 genes of human and mouse (2007), Biochem. J., 406, 491-499.
[Siddens 2008] Siddens, L.K.; Henderson, M.C.; Vandyke, J.E.; Williams, D.E.; Krueger, S.K. Characterization of mouse flavin-containing monooxygenase transcript levels in lung and liver, and activity of expressed isoforms (2008), Biochem. Pharmacol., 75, 570-579.
[Klick 2008] Klick, D.E.; Shadley, J.D.; Hines, R.N. Differential regulation of human hepatic flavin containing monooxygenase 3 (FMO3) by CCAAT/enhancer-binding protein beta (C/EBPbeta) liver inhibitory and liver activating proteins (2008), Biochem. Pharmacol., 76, 268-278.
[Phillips 2007a] Phillips, I.R.; Francois, A.A.; Shephard, E.A. The flavin-containing monooxygenases (FMOs): genetic variation and its consequences for the metabolism of therapeutic drugs (2007), Curr. Pharmacogenomics, 5, 292-313.
[Kousba 2007] Kousba, A.; Soll, R.; Yee, S.; Martin, M. Cyclic conversion of the novel Src kinase inhibitor [7-(2,6-dichloro-phenyl)-5-methyl-benzo[1,2,4]triazin-3-yl]-[4-(2-pyrrolidin-1-yl-ethoxy)-phenyl]-amine (TG100435) and Its N-oxide metabolite by flavin-containing monoxygenases and cytochrome P450 reduct (2007), Drug Metab. Dispos., 35, 2242-2251.
[Yanni 2008] Yanni, S.B.; Annaert, P.P.; Augustijns, P.; Bridges, A.; Gao, Y.; Benjamin, D.K.; Thakker, D.R. Role of flavin-containing monooxygenase in oxidative metabolism of voriconazole by human liver microsomes (2008), Drug Metab. Dispos., 36, 1119-1125.
[Shimizu 2007b] Shimizu, M.; Tomioka, S.; Murayama, N.; Yamazaki, H. Missense and nonsense mutations of the flavin-containing monooxygenase 3 gene in a Japanese cohort (2007), Drug Metab. Pharmacokinet., 22, 61-64.
[Zhang 2007] Zhang, J.; Cerny, M.A.; Lawson, M.; Mosadeghi, R.; Cashman, J.R. Functional activity of the mouse flavin-containing monooxygenase forms 1, 3, and 5 (2007), J. Biochem. Mol. Toxicol., 21, 206-215.
[Allerston 2007] Allerston, C.K.; Shimizu, M.; Fujieda, M.; Shephard, E.A.; Yamazaki, H.; Phillips, I.R. Molecular evolution and balancing selection in the flavin-containing monooxygenase 3 gene (FMO3) (2007), Pharmacogenet. Genomics, 17, 827-839.
[Alfieri 2008] Alfieri, A.; Malito, E.; Orru, R.; Fraaije, M.W.; Mattevi, A. Revealing the moonlighting role of NADP in the structure of a flavin-containing monooxygenase (2008), Proc. Natl. Acad. Sci. USA, 105, 6572-6577.
[Phillips 2008] Phillips, I.R.; Shephard, E.A. Flavin-containing monooxygenases: mutations, disease and drug response (2008), Trends Pharmacol. Sci., 29, 294-301.
[Mitchell 2008] Mitchell, S. Flavin mono-oxygenase (FMO) - The other oxidase (2008), Curr. Drug Metab., 9, 280-284.
[Rodriguez-Fuentes 2008] Rodriguez-Fuentes, G.; Aparicio-Fabre, R.; Li, Q.; Schlenk, D. Osmotic regulation of a novel flavin-containing monooxygenase in primary cultured cells from rainbow trout (Oncorhynchus mykiss) (2008), Drug Metab. Dispos., 36, 1212-1217.
[Novick 2008] Novick, R.M.; Elfarra, A.A. Purification and characterization of flavin-containing monooxygenase isoform 3 from rat kidney microsomes (2008), Drug Metab. Dispos., 36, 2468-2474.
[Francois 2009] Francois, A.A.; Nishida, C.R.; de Montellano, P.R.; Phillips, I.R.; Shephard, E.A. Human flavin-containing monooxygenase 2.1 catalyzes oxygenation of the antitubercular drugs thiacetazone and ethionamide (2009), Drug Metab. Dispos., 37, 178-186.
[Krueger 2009] Krueger, S.K.; Henderson, M.C.; Siddens, L.K.; VanDyke, J.E.; Benninghoff, A.D.; Karplus, P.A.; Furnes, B.; Schlenk, D.; Williams, D.E. Characterization of sulfoxygenation and structural implications of human flavin-containing monooxygenase isoform 2 (FMO2.1) variants S195L and N413K (2009), Drug Metab. Dispos., 37, 1785-1791.
[Lickteig 2009] Lickteig, A.J.; Riley, R.; Melton, R.J.; Reitz, B.A.; Fischer, H.D.; Stevens, J.C. Expression and characterization of functional dog flavin-containing monooxygenase 3 (2009), Drug Metab. Dispos., 37, 1987-1990.
[Zhang 2009] Zhang, J.; Chaluvadi, M.R.; Reddy, R.; Motika, M.S.; Richardson, T.A.; Cashman, J.R.; Morgan, E.T. Hepatic flavin-containing monooxygenase gene regulation in different mouse inflammation models (2009), Drug Metab. Dispos., 37, 462-468.
[Cashman 2008] Cashman, J.R.; Zhang, J.; Nelson, M.R.; Braun, A. Analysis of flavin-containing monooxygenase 3 genotype data in populations administered the anti-schizophrenia agent olanzapine (2008), Drug Metab. Lett., 2, 100-114.
[Novick 2009] Novick, R.M.; Mitzey, A.M.; Brownfield, M.S.; Elfarra, A.A. Differential localization of flavin-containing monooxygenase (FMO) isoforms 1, 3, and 4 in rat liver and kidney and evidence for expression of FMO4 in mouse, rat, and human liver and kidney microsomes (2009), J. Pharmacol. Exp. Ther., 329, 1148-1155.
[Gao 2009] Gao, Q.; Gao, F.; Wang, R.; Zhang, J. Molecular cloning, expression, and polyclonal antibody production of a novel flavin-containing monooxygenase from Thellungiella halophila (2009), Plant Mol. Biol. Rep., 27, 94-101.
[Henderson 2008] Henderson, M.C.; Siddens, L.K.; Morre, J.T.; Krueger, S.K.; Williams, D.E. Metabolism of the anti-tuberculosis drug ethionamide by mouse and human FMO1, FMO2 and FMO3 and mouse and human lung microsomes (2008), Toxicol. Appl. Pharmacol., 233, 420-427.
[Driscoll 2010] Driscoll, J.P.; Aliagas, I.; Harris, J.J.; Halladay, J.S.; Khatib-Shahidi, S.; Deese, A.; Segraves, N.; Khojasteh-Bakht, S.C. Formation of a quinoneimine intermediate of 4-fluoro-N-methylaniline by FMO1: carbon oxidation plus defluorination (2010), Chem. Res. Toxicol., 23, 861-863.
[Reddy 2010] Reddy, R.R.; Ralph, E.C.; Motika, M.S.; Zhang, J.; Cashman, J.R. Characterization of human flavin-containing monooxygenase (FMO) 3 and FMO5 expressed as maltose-binding protein fusions (2010), Drug Metab. Dispos., 38, 2239-2245.
[Rioz-Martinez 2011] Rioz-Martinez, A.; Kopacz, M.; de Gonzalo, G.; Torres Pazmino, D.E.; Gotor, V.; Fraaije, M.W. Exploring the biocatalytic scope of a bacterial flavin-containing monooxygenase (2011), Org. Biomol. Chem., 9, 1337-1341.
[Celius 2010] Celius, T.; Pansoy, A.; Matthews, J.; Okey, A.B.; Henderson, M.C.; Krueger, S.K.; Williams, D.E. Flavin-containing monooxygenase-3: induction by 3-methylcholanthrene and complex regulation by xenobiotic chemicals in hepatoma cells and mouse liver (2010), Toxicol. Appl. Pharmacol., 247, 60-69.
[Lang 1998] Lang, D.H.; Yeung, C.K.; Peter, R.M.; Ibarra, C.; Gasser, R.; Itagaki, K.; Philpot, R.M.; Rettie, A.E. Isoform specificity of trimethylamine N-oxygenation by human flavin-containing monooxygenase (FMO) and P450 enzymes: selective catalysis by FMO3 (1998), Biochem. Pharmacol., 56, 1005-1012.
[Fedejko-Kap 2011] Fedejko-Kap, B.; Niemira, M.; Radominska-Pandya, A.; Mazerska, Z. Flavin monooxygenases, FMO1 and FMO3, not cytochrome P450 isoenzymes, contribute to metabolism of anti-tumour triazoloacridinone, C-1305, in liver microsomes and HepG2 cells (2011), Xenobiotica, 41, 1044-1055.
[Han 2013] Han, A.; Robinson, R.M.; Badieyan, S.; Ellerbrock, J.; Sobrado, P. Tryptophan-47 in the active site of Methylophaga sp. strain SK1 flavin-monooxygenase is important for hydride transfer (2013), Arch. Biochem. Biophys., 532, 46-53.
[Motika 2012] Motika, M.S.; Zhang, J.; Ralph, E.C.; Dwyer, M.A.; Cashman, J.R. pH dependence on functional activity of human and mouse flavin-containing monooxygenase 5 (2012), Biochem. Pharmacol., 83, 962-968.
[Cho 2011] Cho, H.J.; Cho, H.Y.; Kim, K.J.; Kim, M.H.; Kim, S.W.; Kang, B.S. Structural and functional analysis of bacterial flavin-containing monooxygenase reveals its ping-pong-type reaction mechanism (2011), J. Struct. Biol., 175, 39-48.
[Huang 2017] Huang, L.; Romero, E.; Ressmann, A.; Rudroff, F.; Hollmann, F.; Fraaije, M.; Kara, S. Nicotinamide adenine dinucleotide-dependent redox-neutral convergent cascade for lactonizations with type II flavin-containing monooxygenase (2017), Adv. Synth. Catal., 359, 2142-2148 .
[Catucci 2017] Catucci, G.; Polignano, I.; Cusumano, D.; Medana, C.; Gilardi, G.; Sadeghi, S.J. Identification of human flavin-containing monooxygenase 3 substrates by a colorimetric screening assay (2017), Anal. Biochem., 522, 46-52 .
[Huijbers 2014] Huijbers, M.; Montersino, S.; Westphal, A.; Tischler, D.; Van Berkel, W. Flavin dependent monooxygenases (2014), Arch. Biochem. Biophys., 544, 2-17 .
[Wicht 2016] Wicht, D.K. The reduced flavin-dependent monooxygenase SfnG converts dimethylsulfone to methanesulfinate (2016), Arch. Biochem. Biophys., 604, 159-166 .
[Siddens 2014] Siddens, L.K.; Krueger, S.K.; Henderson, M.C.; Williams, D.E. Mammalian flavin-containing monooxygenase (FMO) as a source of hydrogen peroxide (2014), Biochem. Pharmacol., 89, 141-147 .
[Ameria 2015] Ameria, S.P.; Jung, H.S.; Kim, H.S.; Han, S.S.; Kim, H.S.; Lee, J.H. Characterization of a flavin-containing monooxygenase from Corynebacterium glutamicum and its application to production of indigo and indirubin (2015), Biotechnol. Lett., 37, 1637-1644 .
[Saraav 2017] Saraav, I.; Pandey, K.; Misra, R.; Singh, S.; Sharma, M.; Sharma, S. Characterization of MymA protein as a flavin-containing monooxygenase and as a target of isoniazid (2017), Chem. Biol. Drug Des., 89, 152-160 .
[Uehara 2015] Uehara, S.; Uno, Y.; Inoue, T.; Murayama, N.; Shimizu, M.; Sasaki, E.; Yamazaki, H. Activation and deactivation of 1-methyl-4-phenyl-1,2,3,6-tetrahydropyridine by cytochrome P450 enzymes and flavin-containing monooxygenases in common marmosets (Callithrix jacchus) (2015), Drug Metab. Dispos., 43, 735-742 .
[Fennema 2016] Fennema, D.; Phillips, I.R.; Shephard, E.A. Trimethylamine and trimethylamine N-oxide, a flavin-containing monooxygenase 3 (FMO3)-mediated host-microbiome metabolic axis implicated in health and disease (2016), Drug Metab. Dispos., 44, 1839-1850 .
[Scott 2017] Scott, F.; Gonzalez Malagon, S.G.; OBrien, B.A.; Fennema, D.; Veeravalli, S.; Coveney, C.R.; Phillips, I.R.; Shephard, E.A. Identification of flavin-containing monooxygenase 5 (FMO5) as a regulator of glucose homeostasis and a potential sensor of gut bacteria (2017), Drug Metab. Dispos., 45, 982-989 .
[Pimviriyakul 2017] Pimviriyakul, P.; Thotsaporn, K.; Sucharitakul, J.; Chaiyen, P. Kinetic mechanism of the dechlorinating flavin-dependent monooxygenase HadA (2017), J. Biol. Chem., 292, 4818-4832 .
[Liao 2016] Liao, B.M.; McManus, S.A.; Hughes, W.E.; Schmitz-Peiffer, C. Flavin-containing monooxygenase 3 reduces endoplasmic reticulum stress in lipid-treated hepatocytes (2016), Mol. Endocrinol., 30, 417-428 .
[El-Serafi 2017] El-Serafi, I.; Terelius, Y.; Abedi-Valugerdi, M.; Naughton, S.; Saghafian, M.; Moshfegh, A.; Mattsson, J.; Potacova, Z.; Hassan, M. Flavin-containing monooxygenase 3 (FMO3) role in busulphan metabolic pathway (2017), PLoS ONE, 12, e0187294 .
[Bortolussi 2021] Bortolussi, S.; Catucci, G.; Gilardi, G.; Sadeghi, S.J. N- and S-oxygenation activity of truncated human flavin-containing monooxygenase 3 and its common polymorphic variants (2021), Arch. Biochem. Biophys., 697, 108663 .
[Catucci 2018] Catucci, G.; Bortolussi, S.; Rampolla, G.; Cusumano, D.; Gilardi, G.; Sadeghi, S.J. Flavin-containing monooxygenase 3 polymorphic variants significantly affect clearance of tamoxifen and clomiphene (2018), Basic Clin. Pharmacol. Toxicol., 123, 687-691 .
[Inoue 2021] Inoue, S.; Morita, R.; Minami, Y. An indigo-producing plant, Polygonum tinctorium, possesses a flavin-containing monooxygenase capable of oxidizing indole (2021), Biochem. Biophys. Res. Commun., 534, 199-205 .
[Cheropkina 2021] Cheropkina, H.; Catucci, G.; Marucco, A.; Fenoglio, I.; Gilardi, G.; Sadeghi, S. Human flavin-containing monooxygenase 1 and its long-sought hydroperoxyflavin intermediate (2021), Biochem. Pharmacol., 193, 114763 .
[Chen 2019] Chen, M.; Guan, B.; Xu, H.; Yu, F.; Zhang, T.; Wu, B. The molecular mechanism regulating diurnal rhythm of flavin-containing monooxygenase 5 in mouse liver (2019), Drug Metab. Dispos., 47, 1333-1342 .
[Veeravalli 2020] Veeravalli, S.; Phillips, I.R.; Freire, R.T.; Varshavi, D.; Everett, J.R.; Shephard, E.A. Flavin-containing monooxygenase 1 catalyzes the production of taurine from hypotaurine (2020), Drug Metab. Dispos., 48, 378-385 .
[Hu 2018] Hu, S.X. Hepatic flavin-containing monooxygenase and aldehyde oxidase activities in male domestic pigs at different ages (2018), Drug Metab. Lett., 12, 125-131 .
[Shimizu 2021] Shimizu, M.; Uehara, S.; Suemizu, H.; Yamazaki, H. In vivo drug interactions of itopride and trimethylamine mediated by flavin-containing monooxygenase 3 in humanized-liver mice (2021), Drug Metab. Pharmacokinet., 37, 100369 .
[Taniguchi-Takizawa 2021] Taniguchi-Takizawa, T.; Kato, N.; Shimizu, M.; Kume, T.; Yamazaki, H. Different substrate elimination rates of model drugs pH-dependently mediated by flavin-containing monooxygenases and cytochromes P450 in human liver microsomes (2021), Drug Metab. Pharmacokinet., 40, 100412 .
[Catucci 2019] Catucci, G.; Gao, C.; Rampolla, G.; Gilardi, G.; Sadeghi, S.J. Uncoupled human flavin-containing monooxygenase 3 releases superoxide radical in addition to hydrogen peroxide (2019), Free Radic. Biol. Med., 145, 250-255 .
[Loncar 2019] Loncar, N.; van Beek, H.L.; Fraaije, M.W. Structure-based redesign of a self-sufficient flavin-containing monooxygenase towards indigo production (2019), Int. J. Mol. Sci., 20, 6148 .
[Kim 2020] Kim, J.; Lee, H.; Roh, Y.J.; Kim, H.U.; Shin, D.; Kim, S.; Son, J.; Lee, A.; Kim, M.; Park, J.; Hwang, S.Y.; Kim, K.; Lee, Y.K.; Jung, H.S.; Hwang, K.Y.; Lee, B.C. Structural and kinetic insights into flavin-containing monooxygenase and calponin-homology domains in human MICAL3 (2020), IUCrJ, 7, 90-99 .
[Matsumoto 2021] Matsumoto, K.; Hasegawa, T.; Ohara, K.; Kamei, T.; Koyanagi, J.; Akimoto, M. Role of human flavin-containing monooxygenase (FMO) 5 in the metabolism of nabumetone Baeyer-Villiger oxidation in the activation of the intermediate metabolite, 3-hydroxy nabumetone, to the active metabolite, 6-methoxy-2-naphthylacetic acid in vitro (2021), Xenobiotica, 51, 155-166 .